# (2E,6E)-farnesyl-diphosphate diphosphate-lyase [cyclizing, (+)-eremophilene-forming]
KEGG reaction R11829

## Equation
trans,trans-Farnesyl diphosphate <=> (+)-Eremophilene + Diphosphate

## Compounds
- Diphosphate (C00013, H4P2O7)
- trans,trans-Farnesyl diphosphate (C00448, C15H28O7P2)
- (+)-Eremophilene (C21684, C15H24)

## Enzymes
- (+)-eremophilene synthase (EC 4.2.3.164)

## Cross-references
- RHEA: 52807
